TCA Cycle (SMP0002304, PW002377)

Organism: Saccharomyces cerevisiae
Category: Metabolite Pathway / Metabolic

Description
Citric acid cycle (also known as tricarboxylic acid cycle (TCA) and Krebs cycle) contains series of reactions that involved enzyme catalyzation which are essential for all living cells that require oxygen for cellular respiration. In mitochondria (for eukaryotes), TCA cycle begins with acetyl-CoA and oxaloacetic acid (oxaloacetate) be catalyzed to form citric acid (citrate) by citrate synthase 3. Then, 3-isopropylmalate dehydratase with cofactor 4Fe-4S can catalyze citrate to form cis-aconitic acid as the intermediate compound and catalyze cis-aconitic acid to form isocitric acid. Many TCA cycle intermediates are the precursors for other molecules' synthesis; and NADH (from NAD+) is the major energy that is produced by oxidative steps of the TCA cycle.

Steps
1. Transport: Pyruvic acid [Cytosol] => Pyruvic acid [Mitochondrial Matrix]; transporter: Mitochondrial pyruvate carrier 1 (MPC1)
2. Pyruvic acid + Coenzyme A + NAD => Acetyl-CoA + Carbon dioxide + NADH; enzyme: Pyruvate dehydrogenase complex (GLR1, PDB1, PDX1); EC 1.2.4.1; in Mitochondrial Matrix
3. Pyruvic acid + Adenosine triphosphate + Hydrogen carbonate => Oxalacetic acid + Phosphate + Adenosine diphosphate; enzyme: Pyruvate carboxylase, mitochondrial (ACC1); EC 6.4.1.1; in Mitochondrial Matrix
4. Acetyl-CoA + Water + Oxalacetic acid => Coenzyme A + Citric acid; enzyme: Citrate synthase, mitochondrial (CIT3); EC 2.3.3.1; in Mitochondrial Matrix
5. Citric acid <=> Water + cis-Aconitic acid; enzyme: Homoaconitase, mitochondrial (LYS4); EC 4.2.1.3; in Mitochondrion
6. Water + cis-Aconitic acid <=> Isocitric acid; enzyme: Homoaconitase, mitochondrial (LYS4); EC 4.2.1.3; in Mitochondrion
7. Isocitric acid + NAD => Carbon dioxide + Oxoglutaric acid + NADH + Hydrogen Ion; enzyme: Isocitrate dehydrogenase (LYS12); EC 1.1.1.41; in Mitochondrial Matrix
8. Coenzyme A + Oxoglutaric acid + NAD => Succinyl-CoA + Carbon dioxide + NADH + Hydrogen Ion; enzyme: Oxoglutarate dehydrogenase complex (LAT1, GLR1, KGD1); EC 1.2.4.2; in Mitochondrial Matrix
9. Succinyl-CoA + Phosphate + Guanosine diphosphate <=> Succinic acid + Coenzyme A + Guanosine triphosphate; enzyme: Succinyl-CoA ligase (LSC2, LSC1); in Mitochondrial Matrix
10. Coenzyme Q10 + Succinic acid + FAD <=> Fumaric acid + FADH + QH2; enzyme: Succinate dehydrogenase (FRD1, SDH2); EC 1.3.5.1; in Mitochondrial Inner Membrane
11. L-Malic acid <=> Fumaric acid + Water; enzyme: Fumarate hydratase, mitochondrial (FUM1); EC 4.2.1.2; in Mitochondrial Matrix
12. L-Malic acid + NAD => NADH + Hydrogen Ion + Oxalacetic acid; enzyme: Malate dehydrogenase, mitochondrial (MDH2)

Linked pathways
Glutamate Metabolism (SMP0000072) via Oxoglutaric acid; Ketone Body Metabolism (SMP0000071) via Acetyl-CoA; Valine, Leucine, and Isoleucine Degradation (SMP0000032) via Acetyl-CoA; Oxidation of Branched-Chain Fatty Acids (SMP0000030) via Acetyl-CoA; Lysine Degradation (SMP0000037) via Acetyl-CoA; Glycolysis (SMP0000040) via Pyruvic acid; Alanine Metabolism (SMP0000055) via Oxalacetic acid, Oxoglutaric acid; Fatty Acid Metabolism (SMP0000051) via Acetyl-CoA; Urea Cycle (SMP0000059) via Fumaric acid; Aspartate Metabolism (SMP0000067) via Oxalacetic acid, Fumaric acid; Tryptophan Metabolism (SMP0000063) via Acetyl-CoA; Pyruvate Metabolism (SMP0000060) via Pyruvic acid, Acetyl-CoA, Oxalacetic acid; Mitochondrial Electron Transport Chain (SMP0000355) via FADH; Malate-Aspartate Shuttle (SMP0000129) via Oxoglutaric acid; Gluconeogenesis (SMP0000128) via Pyruvic acid, Oxoglutaric acid; Tyrosine Metabolism (SMP0000006) via Fumaric acid; Glucose-Alanine Cycle (SMP0000127) via Oxoglutaric acid; Propanoate Metabolism (SMP0000016) via Acetyl-CoA, Succinic acid; Arginine and Proline Metabolism (SMP0000020) via Fumaric acid

Proteins
Pyruvate dehydrogenase E1 component subunit beta, mitochondrial (PDB1, P32473); Pyruvate dehydrogenase complex protein X component, mitochondrial (PDX1, P16451); Fumarate hydratase, mitochondrial (FUM1, P08417); Acetyl-CoA carboxylase (ACC1, Q00955); Fumarate reductase 1 (FRD1, P32614); Glutathione reductase (GLR1, P41921); Citrate synthase 3 (CIT3, P43635); Homoisocitrate dehydrogenase, mitochondrial (LYS12, P40495); Dihydrolipoyllysine-residue acetyltransferase component of pyruvate dehydrogenase complex, mitochondrial (LAT1, P12695); Succinyl-CoA ligase [ADP-forming] subunit alpha, mitochondrial (LSC1, P53598); Succinyl-CoA ligase [ADP-forming] subunit beta, mitochondrial (LSC2, P53312); Malate dehydrogenase, cytoplasmic (MDH2, P22133); Succinate dehydrogenase [ubiquinone] iron-sulfur subunit, mitochondrial (SDH2, P21801); Homoaconitase, mitochondrial (LYS4, P49367); Mitochondrial pyruvate carrier 1 (MPC1, P53157); 2-oxoglutarate dehydrogenase, mitochondrial (KGD1, P20967)

Metabolites
Acetyl-CoA; Adenosine diphosphate; Adenosine triphosphate; Carbon dioxide; Citric acid; Coenzyme A; Coenzyme Q10; FAD; FADH; Fumaric acid; Guanosine diphosphate; Guanosine triphosphate; Hydrogen Ion; Hydrogen carbonate; Isocitric acid; L-Malic acid; NAD; NADH; Oxalacetic acid; Oxoglutaric acid; Phosphate; Pyruvic acid; QH2; Succinic acid; Succinyl-CoA; Water; cis-Aconitic acid

References
PMID 8433986, PMID 7813418, PMID 24374639, PMID 2682658, PMID 7645350, PMID 9169869, PMID 7737505, PMID 9169875, PMID 9140965, PMID 9169870, PMID 4284830, PMID 2503710, PMID 3050999, PMID 8701611